Alpha-1D adrenergic receptor (gene ADRA1D, UniProt P25100, HMDBP07435, locus 20p13); also called Alpha-1A adrenergic receptor, Alpha-1D adrenoceptor, Alpha-1D adrenoreceptor, Alpha-adrenergic receptor 1a

Organism: Homo sapiens
Location: Cell membrane; Multi-pass membrane protein
General function: Involved in G-protein coupled receptor protein signaling pathway
Specific function: This alpha-adrenergic receptor mediates its effect through the influx of extracellular calcium
Domains: 7tm_1 (PF00001)

Associated metabolites
Calcium; Dapiprazole (PMID 17139284, 17016423); Alfuzosin (PMID 11752352, 8799556, 9122046, 15639685, 8196478, 16613526, 16553574, 11750253); Norepinephrine (PMID 17139284, 17016423, 15451776, 7582530, 7674815, 17266602, 18064417); Promazine 5-sulfoxide (PMID 17139284, 17016423); Prazosin (PMID 18187928, 11682453, 7855217); Nortriptyline (PMID 20363235); Doxazosin (PMID 18231614, 19002123, 17070143, 10393471); Nicardipine (PMID 2981533); Ergotamine (PMID 18066532); Tamsulosin (PMID 11752352, 9117115, 16986050, 16518087, 12270758, 8996174, 14680444); Propiomazine (PMID 17139284, 17016423); Doxepin (PMID 7855217, 19179941, 6086881); Terazosin (PMID 11752352); Pergolide (PMID 10641988); Bromocriptine (PMID 10641988); Methotrimeprazine (PMID 15701205, 2870716); Sertindole (PMID 16925508); Droxidopa (PMID 17266602, 20412040, 7582530, 7674815); Xylometazoline (PMID 20030735)

Gene Ontology
Component: cell part; membrane part; intrinsic to membrane; integral to membrane
Function: g-protein coupled receptor activity; g-protein coupled amine receptor activity; adrenergic receptor activity; alpha-adrenergic receptor activity; transmembrane receptor activity; receptor activity; signal transducer activity; molecular transducer activity; alpha1-adrenergic receptor activity
Process: g-protein coupled receptor protein signaling pathway; cell surface receptor linked signaling pathway; signaling pathway; signaling

References
PMID 11780052, PMID 8024574, PMID 8183249, PMID 7815325, PMID 1656955, PMID 7746284